MNXR176928: RXN-6884.c

Reaction: Oxidized-Ferroproteins + 2 H2O = Reduced-Ferroproteins + O2
Not balanced or not checked.
EC numbers: 1.-.-.-

The same reaction in each source database:
- ModelSEED rxn24210 (RXN-6884.c): O2 + 4 H+ + Reduced-Ferroproteins = 2 H2O + Oxidized-Ferroproteins
- ModelSEED rxn33787 (RXN-6884; rxn1209_m): O2 + 4 H+ + Reduced-Ferroproteins = 2 H2O + Oxidized-Ferroproteins
